ModelSEED biochemistry: compounds

Paratensiol (cpd09436): formula C26H37Cl2N3O5, charge 0, mass 469.0; SMILES COc1cc2[nH]c3c(c2cc1OC)CC[NH+]1C[C@H]2[C@H](C)OC=C(C(=O)OCC[NH+](C)C)[C@H]2C[C@H]31.[Cl-].[Cl-]; InChIKey RDKIYVYHCBJDMF-DGCKWTARSA-N; synonyms Dimethylaminoethyl reserpilinate dihydrochloride; KEGG C13441
Trichomycin A (cpd09437): formula C58H84N2O18, charge 0, mass 1096.0; SMILES CC1C=CC=CC=CC=CC=CC=CC=CC(O[C@@H]2O[C@H](C)[C@@H](O)[C@H]([NH3+])[C@@H]2O)CC2OC(O)(CC(O)CC(O)CCCC(O)CC(O)CC(=O)CC(=O)OC1C(C)CCC(O)CC(=O)c1ccc(N)cc1)CC(O)C2C(=O)[O-]; InChIKey IDWJWYPAJJDASX-GHGKSYLMSA-N; KEGG C13450
Trichomycin B (cpd09438): formula C58H84N2O18, charge 0, mass 1096.0; SMILES CC1C=CC=CC=CC=CC=CC=CC=CC(O[C@@H]2O[C@H](C)[C@@H](O)[C@H]([NH3+])[C@@H]2O)CC2OC(O)(CC(O)CC(O)CC(O)CC(O)CCCC(=O)CC(=O)OC1C(C)CCC(O)CC(=O)c1ccc(N)cc1)CC(O)C2C(=O)[O-]; InChIKey LWTOHQGGAJCWFV-PLHGDVIKSA-N; KEGG C13451
Luliconazole (cpd09443): formula C14H9Cl2N3S2, charge 0, mass 353.0; SMILES N#C/C(=C1/SC[C@@H](c2ccc(Cl)cc2Cl)S1)n1ccnc1; InChIKey YTAOBBFIOAEMLL-REQDGWNSSA-N; KEGG C13478
Clindamycin palmitate hydrochloride (cpd09445): formula C34H63ClN2O6S, charge 0, mass 662.0
Polidocanol (cpd09446): formula C30H62O10, charge 0, mass 582.0; SMILES CCCCCCCCCCCCOCCOCCOCCOCCOCCOCCOCCOCCOCCO; InChIKey ONJQDTZCDSESIW-UHFFFAOYSA-N; synonyms Nonaethylene glycol monododecyl ether; KEGG C13493
Nitro blue tetrazolium (cpd09447): formula C40H30N10O6, charge 2, mass 746.0; SMILES COc1cc(-c2ccc(-[n+]3nc(-c4ccccc4)nn3-c3ccc([N+](=O)[O-])cc3)c(OC)c2)ccc1-[n+]1nc(-c2ccccc2)nn1-c1ccc([N+](=O)[O-])cc1; InChIKey JPXMTWWFLBLUCD-UHFFFAOYSA-N; synonyms nitroblue tetrazolium; KEGG C13503; MetaCyc CPD-8129
Cefsulodin sodium (cpd09448): formula C22H18N4NaO8S2, charge -1, mass 23.0; SMILES N=C([O-])c1cc[n+](CC2=C(C(=O)[O-])N3C(=O)[C@@H](NC(=O)[C@@H](c4ccccc4)S(=O)(=O)[O-])[C@H]3SC2)cc1.[Na+]; InChIKey REACMANCWHKJSM-DWBVFMGKSA-L; KEGG C13505
Protirelin tartrate (cpd09449): formula C20H26N6O10, charge -2, mass 510.0
Ferlixit (cpd09450): formula C18H33FeO21, charge 0, mass 56.0; SMILES O=C([O-])[C@H](O)[C@@H](O)[C@H](O)[C@H](O)CO.O=C([O-])[C@H](O)[C@@H](O)[C@H](O)[C@H](O)CO.O=C([O-])[C@H](O)[C@@H](O)[C@H](O)[C@H](O)CO.[Fe+3]; InChIKey CZNVSLGYWMSMKE-OPDGVEILSA-K; synonyms Ferric gluconate; Ferrulecit; KEGG C13511
EINECS 215-186-0 (cpd09451): formula H2ORb, charge 1, mass 102.0; SMILES O.[Rb+]; InChIKey CPRMKOQKXYSDML-UHFFFAOYSA-N; synonyms Rubidium hydroxide; Rubidium hydroxide (81 Rb) Injection; KEGG C13515
Myebrol (cpd09452): formula C6H12Br2O4, charge 0, mass 308.0; SMILES O[C@@H]([C@H](O)[C@H](O)CBr)[C@H](O)CBr; InChIKey VFKZTMPDYBFSTM-KVTDHHQDSA-N; synonyms Mitobronitol; KEGG C13522
Novamin (cpd09453): formula C22H31ClN3O6S3, charge -1, mass 563.0; SMILES CN1CC[NH+](CCCN2c3ccccc3Sc3ccc(Cl)cc32)CC1.CS(=O)(=O)[O-].CS(=O)(=O)[O-]; InChIKey BTOOUKJFDLARFG-UHFFFAOYSA-M; synonyms Prochlorperazine mesilate; Prochlorperazine mesylate; Prochlorperazine methanesulfonate; KEGG C13524
Sennoside B (cpd09454): formula C42H34O20, charge -4, mass 860.0; SMILES O=C([O-])c1cc(O)c2c(=O)c3c(O[C@@H]4O[C@H](CO)[C@@H](O)[C@H](O)[C@H]4O)cccc3[c-](-[c-]3c4cc(C(=O)[O-])cc(O)c4c(=O)c4c(O[C@@H]5O[C@H](CO)[C@@H](O)[C@H](O)[C@H]5O)cccc43)c2c1; InChIKey JZNWYXFKJAPXMZ-VZZBSESQSA-L; synonyms (9R,9'S)-5,5'-bis(beta-D-glucopyranosyloxy)-4,4'-dihydroxy-10,10'-dioxo-9,9',10,10'-tetrahydro-9,9'-bianthracene-2,2'-dicarboxylate; KEGG C13526; MetaCyc CPD-21672
Hydrocotarnine hydrochloride (cpd09455): formula C12H16ClNO3, charge 0, mass 221.0; SMILES COc1c2c(cc3c1OCO3)CC[NH+](C)C2.[Cl-]; InChIKey RIRUUBOQEZYITM-UHFFFAOYSA-N; KEGG C13534
Perphenazine maleate (cpd09456): formula C29H31ClN3O9S, charge -3, mass 631.0; SMILES O=C([O-])/C=C\C(=O)[O-].O=C([O-])/C=C\C(=O)[O-].OCCN1CC[NH+](CCCN2c3ccccc3Sc3ccc(Cl)cc32)CC1; InChIKey HYYMPXVEPSKZOU-SPIKMXEPSA-K; KEGG C13540
E 1020 (cpd09458): formula C14H9ClN4O, charge -2, mass 250.0; SMILES Cc1[n-]c(=O)c(C#N)cc1-c1ccc2nccn2c1.[Cl-]; InChIKey PWTBMBAQRAOAFF-UHFFFAOYSA-L; synonyms Olprinone hydrochloride; KEGG C13546
Norcholestenol iodomethyl (131 I) (cpd09459): formula C27H45IO, charge 0, mass 512.0; SMILES CC(C)CCC[C@@H](C)[C@H]1CC[C@H]2[C@@H]3C[C@@H](C[131I])C4=C(CC[C@H](O)C4)[C@H]3CC[C@]12C; InChIKey QJHZPCLORSPENH-DRTKWHMQSA-N; synonyms Norcholestenol iodomethyl ((sup 131)I); KEGG C13547
G 511 (cpd09460): formula C56H93O35, charge -1, mass 1325.0; SMILES CCCCC[C@H](O)/C=C/[C@H]1[C@H](O)CC(=O)[C@@H]1CCCCCCC(=O)[O-].OC[C@H]1O[C@@H]2O[C@H]3[C@H](O)[C@@H](O)[C@@H](O[C@H]4[C@H](O)[C@@H](O)[C@@H](O[C@H]5[C@H](O)[C@@H](O)[C@@H](O[C@H]6[C@H](O)[C@@H](O)[C@@H](O[C@H]7[C@H](O)[C@@H](O)[C@@H](O[C@H]1[C@H](O)[C@H]2O)O[C@@H]7CO)O[C@@H]6CO)O[C@@H]5CO)O[C@@H]4CO)O[C@@H]3CO; InChIKey LYRPNNXUPAXZGU-ZODXNGBPSA-M; synonyms Alprostadil alfadex; KEGG C13548
Prednisolone 21-all-cis-farnesylate (cpd09462): formula C36H50O6, charge 0, mass 578.0; SMILES CC(C)=CCC/C(C)=C\CC/C(C)=C\C(=O)OCC(=O)[C@@]1(O)CC[C@H]2[C@@H]3CC=C4CC(=O)C=C[C@]4(C)[C@H]3[C@@H](O)C[C@@]21C; InChIKey ZATHCUGLPGTMIU-WNWSKZGLSA-N; KEGG C13554
Calcium biphosphate (cpd09463): formula H2CaO8P2, charge -2, mass 194.0; SMILES O=P([O-])([O-])O.O=P([O-])([O-])O.[Ca+2]; InChIKey YYRMJZQKEFZXMX-UHFFFAOYSA-J; synonyms Monobasic calcium phosphate; Monocalcium phosphate; KEGG C13556
Disodium phosphate (cpd09464): formula HNa2O4P, charge 0, mass 96.0; SMILES O=P([O-])([O-])O.[Na+].[Na+]; InChIKey BNIILDVGGAEEIG-UHFFFAOYSA-L; synonyms Dibasic sodium phosphate; disodium hydrogenphosphate; KEGG C13558; MetaCyc CPD0-2412
Teicoplanin A2-1 (cpd09466): formula C88H94Cl2N9O33, charge -1, mass 1874.0; SMILES CCCCC/C=C/CCC(=O)N[C@H]1[C@H](Oc2c3cc4cc2Oc2ccc(cc2Cl)[C@@H](O[C@@H]2O[C@H](CO)[C@@H](O)[C@H](O)[C@H]2NC(C)=O)[C@@H]2NC(=O)[C@H](NC(=O)[C@@H]4NC(=O)[C@H]4NC(=O)[C@@H](Cc5ccc(c(Cl)c5)O3)NC(=O)[C@H](N)c3ccc(O)c(c3)Oc3cc(O)cc4c3)c3ccc(O)c(c3)-c3c(O[C@H]4O[C@H](CO)[C@@H](O)[C@H](O)[C@@H]4O)cc(O)cc3[C@@H](C(=O)[O-])NC2=O)O[C@H](CO)[C@@H](O)[C@@H]1O; InChIKey YMWQIYMUNZBOOV-SFRGEMKNSA-M; synonyms Teichomycin A2 factor 1; KEGG C13587
Teicoplanin A2-3 (cpd09467): formula C88H96Cl2N9O33, charge -1, mass 1876.0; SMILES CCCCCCCCCC(=O)N[C@H]1[C@H](Oc2c3cc4cc2Oc2ccc(cc2Cl)[C@@H](O[C@@H]2O[C@H](CO)[C@@H](O)[C@H](O)[C@H]2NC(C)=O)[C@@H]2NC(=O)[C@H](NC(=O)[C@@H]4NC(=O)[C@H]4NC(=O)[C@@H](Cc5ccc(c(Cl)c5)O3)NC(=O)[C@H](N)c3ccc(O)c(c3)Oc3cc(O)cc4c3)c3ccc(O)c(c3)-c3c(O[C@H]4O[C@H](CO)[C@@H](O)[C@H](O)[C@@H]4O)cc(O)cc3[C@@H](C(=O)[O-])NC2=O)O[C@H](CO)[C@@H](O)[C@@H]1O; InChIKey BJNLLBUOHPVGFT-PKMGYIMSSA-M; synonyms Teichomycin A2 factor 3; KEGG C13588
Metipranolol hydrochloride (cpd09468): formula C17H28ClNO4, charge 0, mass 309.0; SMILES CC(=O)Oc1c(C)cc(OCC(O)C[NH2+]C(C)C)c(C)c1C.[Cl-]; InChIKey BLWNYSZZZWQCKO-UHFFFAOYSA-N; KEGG C13591
Teicoplanin A2-4 (cpd09469): formula C89H98Cl2N9O33, charge -1, mass 1890.0; SMILES CCC(C)CCCCCCC(=O)N[C@H]1[C@H](Oc2c3cc4cc2Oc2ccc(cc2Cl)[C@@H](O[C@@H]2O[C@H](CO)[C@@H](O)[C@H](O)[C@H]2NC(C)=O)[C@@H]2NC(=O)[C@H](NC(=O)[C@@H]4NC(=O)[C@H]4NC(=O)[C@@H](Cc5ccc(c(Cl)c5)O3)NC(=O)[C@H](N)c3ccc(O)c(c3)Oc3cc(O)cc4c3)c3ccc(O)c(c3)-c3c(O[C@H]4O[C@H](CO)[C@@H](O)[C@H](O)[C@@H]4O)cc(O)cc3[C@@H](C(=O)[O-])NC2=O)O[C@H](CO)[C@@H](O)[C@@H]1O; InChIKey KSPOYQQCANXEDC-WNTLLCOUSA-M; synonyms Teichomycin A2 factor 4; KEGG C13610
Teicoplanin A2-5 (cpd09470): formula C89H98Cl2N9O33, charge -1, mass 1890.0; SMILES CC(=O)N[C@H]1[C@H](O[C@@H]2c3ccc(c(Cl)c3)Oc3cc4cc(c3O[C@@H]3O[C@H](CO)[C@@H](O)[C@H](O)[C@H]3NC(=O)CCCCCCCC(C)C)Oc3ccc(cc3Cl)C[C@H]3NC(=O)[C@H](N)c5ccc(O)c(c5)Oc5cc(O)cc(c5)[C@H](NC3=O)C(=O)N[C@H]4C(=O)N[C@H]3C(=O)N[C@@H]2C(=O)N[C@H](C(=O)[O-])c2cc(O)cc(O[C@H]4O[C@H](CO)[C@@H](O)[C@H](O)[C@@H]4O)c2-c2cc3ccc2O)O[C@H](CO)[C@@H](O)[C@@H]1O; InChIKey FHBQKTSCJKPYIO-RLDSMAAISA-M; synonyms Teichomycin A2 factor 5; KEGG C13612
Teicoplanin A3-1 (cpd09471): formula C72H67Cl2N8O28, charge -1, mass 1561.0; SMILES CC(=O)N[C@H]1[C@H](O[C@@H]2c3ccc(c(Cl)c3)Oc3cc4cc(c3O)Oc3ccc(cc3Cl)C[C@H]3NC(=O)[C@H](N)c5ccc(O)c(c5)Oc5cc(O)cc(c5)[C@H](NC3=O)C(=O)N[C@H]4C(=O)N[C@H]3C(=O)N[C@@H]2C(=O)N[C@H](C(=O)[O-])c2cc(O)cc(O[C@H]4O[C@H](CO)[C@@H](O)[C@H](O)[C@@H]4O)c2-c2cc3ccc2O)O[C@H](CO)[C@@H](O)[C@@H]1O; InChIKey SUFIXUDUKRJOBH-JSMFNTJWSA-M; KEGG C13613
Tetrabromobisphenol A (cpd09472): formula C15H11Br4O2, charge -1, mass 542.0; SMILES CC(C)(c1cc(Br)c([O-])c(Br)c1)c1cc(Br)c(O)c(Br)c1; InChIKey VEORPZCZECFIRK-UHFFFAOYSA-M; synonyms 3,3',5,5'-Tetrabromobisphenol A; KEGG C13620; reaction: 2 H+ + Tetrabromobisphenol A <=> HBr + Tribromobisphenol A (rxn04685)
BPAquinone (cpd09479): formula C15H14O3, charge 0, mass 242.0; SMILES CC(C)(C1=CC(=O)C(=O)C=C1)c1ccc(O)cc1; InChIKey NZZDOSANPOZUPK-UHFFFAOYSA-N; synonyms 4,5-Bisphenol-o-quinone; KEGG C13628; reaction: BPAcatechol <=> 2 H+ + BPAquinone (rxn04691)
7-Ethoxyresorufin (cpd09481): formula C14H11NO3, charge 0, mass 241.0; SMILES CCOc1ccc2nc3ccc(=O)cc-3oc2c1; InChIKey CRCWUBLTFGOMDD-UHFFFAOYSA-N; synonyms 7-Ethoxyphenoxazone; KEGG C13630
mCPBG (cpd09491): formula C8H12ClN5, charge 2, mass 213.0; SMILES NC(=[NH2+])[NH+]=C(N)Nc1cccc(Cl)c1; InChIKey DIHXJZHAIHGSAW-UHFFFAOYSA-P; synonyms 1-(3-Chlorophenyl)biguanide; m-Chlorophenylbiguanide; KEGG C13646
Debrisoquin (cpd09492): formula C10H14N3, charge 1, mass 176.0; SMILES NC(=[NH2+])N1CCc2ccccc2C1; InChIKey JWPGJSVJDAJRLW-UHFFFAOYSA-O; synonyms Debrisoquine; KEGG C13650; BiGG debrisoquine
Ampicillin sodium (cpd09493): formula C16H18N3NaO4S, charge 0, mass 23.0; SMILES CC1(C)S[C@@H]2[C@H](N=C([O-])[C@H]([NH3+])c3ccccc3)C(=O)N2[C@H]1C(=O)[O-].[Na+]; InChIKey KLOHDWPABZXLGI-YWUHCJSESA-M; KEGG C13652
Tetracycline hydrochloride (cpd09495): formula C22H24N2O8, charge 0, mass 444.0
Argipressin (cpd09496): formula C46H67N15O12S2, charge 2, mass 1084.0; SMILES NC(=[NH2+])NCCCC(NC(=O)C1CCCN1C(=O)C1CSSCC([NH3+])C(=O)NC(Cc2ccc(O)cc2)C(=O)NC(Cc2ccccc2)C(=O)NC(CCC(N)=O)C(=O)NC(CC(N)=O)C(=O)N1)C(=O)NCC(N)=O; InChIKey KBZOIRJILGZLEJ-UHFFFAOYSA-P; synonyms 8-L-Arginine vasopressin; AVP; Arg-vasopressin; KEGG C13662
5-HTQ (cpd09498): formula C13H19N2O, charge 1, mass 219.0; SMILES C[N+](C)(C)CCc1c[nH]c2ccc(O)cc12; InChIKey HIYGARYIJIZXGW-UHFFFAOYSA-O; synonyms Bufotenidine; N,N,N-Trimethylserotonin; KEGG C13664
2-Me 5-HT (cpd09499): formula C11H15N2O, charge 1, mass 191.0; SMILES Cc1[nH]c2ccc(O)cc2c1CC[NH3+]; InChIKey WYWNEDARFVJQSG-UHFFFAOYSA-O; synonyms 2-Methyl-5-hydroxytryptamine; KEGG C13665
Tropisetron (cpd09500): formula C17H21N2O2, charge 1, mass 284.0; SMILES C[NH+]1[C@@H]2CC[C@H]1C[C@@H](OC(=O)c1c[nH]c3ccccc13)C2; InChIKey ZNRGQMMCGHDTEI-ITGUQSILSA-O; KEGG C13666
NBQX (cpd09501): formula C12H8N4O6S, charge 0, mass 336.0; SMILES NS(=O)(=O)c1cccc2c1c([N+](=O)[O-])cc1[nH]c(=O)c(=O)[nH]c12; InChIKey UQNAFPHGVPVTAL-UHFFFAOYSA-N; synonyms 2,3-Dioxo-6-nitro-7-sulfamoylbenzo[f]quinoxaline; KEGG C13667
CNQX (cpd09502): formula C9H4N4O4, charge 0, mass 232.0; SMILES N#Cc1cc2[nH]c(=O)c(=O)[nH]c2cc1[N+](=O)[O-]; InChIKey RPXVIAFEQBNEAX-UHFFFAOYSA-N; synonyms 6-Cyano-7-nitroquinoxaline-2,3-dione; KEGG C13668
Talampanel (cpd09503): formula C19H19N3O3, charge 0, mass 337.0; SMILES CC(=O)N1N=C(c2ccc(N)cc2)c2cc3c(cc2C[C@H]1C)OCO3; InChIKey JACAAXNEHGBPOQ-LLVKDONJSA-N; KEGG C13670
(S)-F-Willardiine (cpd09504): formula C7H8FN3O4, charge 0, mass 219.0; SMILES [NH3+][C@@H](Cn1cc(F)c(=O)[nH]c1=O)C(=O)[O-]; InChIKey DBWPFHJYSTVBCZ-BYPYZUCNSA-N; synonyms 5-Fluorowillardiine; KEGG C13671
(S)-AMPA (cpd09505): formula C7H9N2O4, charge -1, mass 186.0; SMILES Cc1o[n-]c(=O)c1CC([NH3+])C(=O)[O-]; InChIKey LZXMZKXFOMZRPH-UHFFFAOYSA-M; synonyms (S)-2-Amino-3-(3-hydroxy-5-methyl-4-isoxazolyl)propionic acid; alpha-Amino-3-hydroxy-5-methyl-4-isoxazolepropionic acid; KEGG C13672
(S)-ACPA (cpd09506): formula C8H9N2O5, charge -1, mass 213.0; SMILES Cc1onc(C(=O)[O-])c1C[C@H]([NH3+])C(=O)[O-]; InChIKey JDNMYUBSFDGCSX-YFKPBYRVSA-M; synonyms (S)-2-Amino-3-(3-carboxy-5-methyl-4-isoxazolyl)porionic acid; KEGG C13673
1-Naphthylacetylspermine (cpd09507): formula C22H37N4O, charge 3, mass 373.0; SMILES [NH3+]CCC[NH2+]CCCC[NH2+]CCCNC(=O)Cc1cccc2ccccc12; InChIKey ZUINPPQIQARTKX-UHFFFAOYSA-Q; KEGG C13674